Candidate Homo sapiens genes, from OCR of the figure and alias matching: SLC6A8

Caption: Putative biosynthetic pathway of carotenoids in cyanobacteria. The names of enzymes are according to the crtE, geranylgeranyl pyrophosphate synthase; crtB, phytoene synthase; crtP, phytoene desaturase; crtQ, zeta-carotene desaturase; crtL, lycopene beta cyclase, ; lycopene epsilon cyclase; cruA, the most like candidate for lycopene cyclase by comparison to CT0456 in the species lacking crtL. crtO/crtW, beta-carotene ketolase; crtR, beta-carotene hydroxylase.
Paper: Carotenoid Biosynthesis in Cyanobacteria: Structural and Evolutionary Scenarios Based on Comparative Genomics. Chengwei Liang, et al. Int J Biol Sci. 2006;2(4):197-207. PMC1560406, F1
Pathway figure: Putative biosynthetic pathway of carotenoids in cyanobacteria
